Automatic matches of the figure's words to Homo sapiens gene names (unchecked): FAS, TG, CD36

Caption: PPARy‐mediated effects in the liver. PPARγ serves distinct functions in the various cell types of the liver. In hepatocytes, PPARy has a steatogenic role, mediating expression of adipogenic genes such as Ap2 and CD36 inducing increased FFA uptake. The simultaneous induction of FAS and ACC1 promotes intracellular TG accumulation. In liver macrophages, both Kupffer cells and infiltrating monocytes, PPARγ promotes the alternatively activated (M2) macrophage phenotype, while inhibiting activation of the classically activated (M1) macrophage. This decreases the release of inflammatory cytokines (EG TNFα and MCP1) and growth factors (TGFβ), resulting in reduced inflammation, and hepatic stellate cell activation in turn attenuating fibrosis. Finally, PPARy is associated with the quiescent phenotype of HSC limiting activation of HSC and subsequently fibrosis. ACC1, Acetyl‐CoA Carboxylase 1; Ap2, Adipocyte Protein 2; CD36, Cluster of Differentiation 36; DNL, De Novo Lipogenesis; FAS, Fatty Acid Synthase; FFA, Free Fatty Acid; Green text/“+”, increased; HSC, Hepatic stellate cell; MCP1, Monocyte chemoattractant protein 1 (CCL2); Red text/“−”, decreased; TG, Triglyceride; TGFβ, Transforming Growth Factor β; TNFα, Tumour Necrosis Factor α. Grey arrows: Decreased pathway induction
Paper: A role of peroxisome proliferator‐activated receptor γ in non‐alcoholic fatty liver disease. Josephine Skat‐Rørdam, et al. Basic Clin Pharmacol Toxicol. 2019 May;124(5):528-537. PMC6850367, F2
Pathway figure: PPARy‐mediated effects in the liver
